Organism: Homo sapiens
Type: enzyme
EC: 5.2.1.8
Location: Cytoplasm
General function: Involved in peptidyl-prolyl cis-trans isomerase activity
Specific function: PPIases accelerate the folding of proteins. It catalyzes the cis-trans isomerization of proline imidic peptide bonds in oligopeptides
Domains: Pro_isomerase (PF00160)

Associated metabolites
L-Proline (PMID 17139284, 17016423, 11752352)

Gene Ontology
Function: catalytic activity; isomerase activity; cis-trans isomerase activity; peptidyl-prolyl cis-trans isomerase activity
Process: metabolic process; macromolecule metabolic process; protein metabolic process; cellular protein metabolic process; protein folding

References
PMID 15489334, PMID 19608861, PMID 16916647, PMID 12665801, PMID 18781797, PMID 16097034, PMID 12218175, PMID 12357034, PMID 3297675, PMID 2197089, PMID 7657784, PMID 2001362, PMID 8513493, PMID 1896075, PMID 1946361, PMID 8421501, PMID 8263916, PMID 8652511, PMID 9385632, PMID 9769216, PMID 8421500, PMID 9299338

Protein: Peptidyl-prolyl cis-trans isomerase A (gene PPIA, UniProt P62937, HMDBP10691, locus 7p13); also called Cyclophilin A, Cyclosporin A-binding protein, PPIase A, Rotamase A